# Baltaleucel-T (USAN)
KEGG drug D10908

[Properties]
- Type: Cellular therapy product

[Efficacy]
- Immunomodulator, Cell replacement

[Comment]
- Treatment of lymphoma

[Cross-references]
- PubChem: 342581765
